Casirivimab (USAN)
KEGG drug D11938
Also called: Casirivimab (genetical recombination) (JAN)

Properties
  Formula: C6454H9976N1704O2024S44
  Exact mass: 145143.7789
  Mol weight: 145233.41
  Type: Peptide Monoclonal antibody
  Sequence: (Heavy chain) QVQLVESGGG LVKPGGSLRL SCAASGFTFS DYYMSWIRQA PGKGLEWVSY ITYSGSTIYY ADSVKGRFTI SRDNAKSSLY LQMNSLRAED TAVYYCARDR GTTMVPFDYW GQGTLVTVSS ASTKGPSVFP LAPSSKSTSG GTAALGCLVK DYFPEPVTVS WNSGALTSGV HTFPAVLQSS GLYSLSSVVT VPSSSLGTQT YICNVNHKPS NTKVDKKVEP KSCDKTHTCP PCPAPELLGG PSVFLFPPKP KDTLMISRTP EVTCVVVDVS HEDPEVKFNW YVDGVEVHNA KTKPREEQYN STYRVVSVLT VLHQDWLNGK EYKCKVSNKA LPAPIEKTIS KAKGQPREPQ VYTLPPSRDE LTKNQVSLTC LVKGFYPSDI AVEWESNGQP ENNYKTTPPV LDSDGSFFLY SKLTVDKSRW QQGNVFSCSV MHEALHNHYT QKSLSLSPGK (Light chain) DIQMTQSPSS LSASVGDRVT ITCQASQDIT NYLNWYQQKP GKAPKLLIYA ASNLETGVPS RFSGSGSGTD FTFTISGLQP EDIATYYCQQ YDNLPLTFGG GTKVEIKRTV AAPSVFIFPP SDEQLKSGTA SVVCLLNNFY PREAKVQWKV DNALQSGNSQ ESVTEQDSKD STYSLSSTLT LSKADYEKHK VYACEVTHQG LSSPVTKSFN RGEC (Disulfide bridge: H22-H96, H147-H203, H223-L214, H229-H'229, H232-H'232, H264-H324, H370-H428, H'22-H'96, H'147-H'203, H'223-L'214, H'264-H'324, H'370-H'428, L23-L88, L134-L194, L'23-L'88, L'134-L'194)

Efficacy
  Antiviral

Targets
  SARS-CoV-2 spike glycoprotein

Pathways of the targets
  Viral genome structure (ko03230)
  Coronavirus disease - COVID-19 (ko05171)

Class
  Antiviral
  DG03174  Anti-SARS-CoV-2 agent

Classification
  Drug groups > Antiviral > DG03174  Anti-SARS-CoV-2 agent
  Antimicrobials > Antivirals > Entry, fusion or uncoating inhibitor > Coronavirus spike protein

Comment
  Treatment and prophylaxis of SARS-CoV-2 infection (COVID-19)
  Product (mixture): D12142<JP>

Cross-references
  CAS: 2415933-42-3
  PubChem: 497620351
